D-fructuronate degradation

4 reactions in ModelSEED biochemistry, ordered through shared intermediates.

1. D-mannonate hydro-lyase (rxn03885): D-Mannonate => H2O + 2-keto-3-deoxygluconate. EC 4.2.1.8
2. ATP:2-dehydro-3-deoxy-D-gluconate 6-phosphotransferase (rxn01123): ATP + 2-keto-3-deoxygluconate <=> ADP + H+ + 2-Keto-3-deoxy-6-phosphogluconate. EC 2.7.1.178, 2.7.1.45; dG'0 -3.6 +/- 1.5 kcal/mol (dGPredictor)
3. 2-dehydro-3-deoxy-D-gluconate-6-phosphate D-glyceraldehyde-3-phosphate-lyase (rxn03884): 2-Keto-3-deoxy-6-phosphogluconate <=> Pyruvate + Glyceraldehyde3-phosphate. EC 4.1.2.-, 4.1.2.14; dG'0 3.9 +/- 0.1 kcal/mol (openTECR)
4. D-mannonate:NAD oxidoreductase (rxn20178): NAD + D-Mannonate <=> NADH + H+ + FRUCTURONATE. EC 1.1.1.57; dG'0 6.4 +/- 0.3 kcal/mol (eQuilibrator)

Classes: D-Glucuronate Degradation; Sugar Acid Degradation; Sugar Derivative Degradation; Carboxylate Degradation; Secondary Metabolite Degradation; Degradation/Utilization/Assimilation

Contained in: superpathway of β-D-glucuronosides degradation; superpathway of hexuronide and hexuronate degradation; superpathway of microbial D-galacturonate and D-glucuronate degradation